RHEA:26136: fatty acid amide hydrolase

Enzyme classification: EC 3.5.1.99, fatty acid amide hydrolase
Equation: N-(5Z,8Z,11Z,14Z-eicosatetraenoyl)-ethanolamine + H2O = ethanolamine + (5Z,8Z,11Z,14Z)-eicosatetraenoate
Left side:
- N-(5Z,8Z,11Z,14Z-eicosatetraenoyl)-ethanolamine [anandamide]: CHEBI:2700; formula C22H37NO2, charge 0; SMILES CCCCC/C=C\C/C=C\C/C=C\C/C=C\CCCC(=O)NCCO
- H2O [water]: CHEBI:15377; formula H2O, charge 0; SMILES O
Right side:
- ethanolamine [ethanolaminium(1+)]: CHEBI:57603; formula C2H8NO, charge 1; SMILES [NH3+]CCO
- (5Z,8Z,11Z,14Z)-eicosatetraenoate [arachidonate]: CHEBI:32395; formula C20H31O2, charge -1; SMILES CCCCC/C=C\C/C=C\C/C=C\C/C=C\CCCC(=O)[O-]
Reaction SMILES (left to right): CCCCC/C=C\C/C=C\C/C=C\C/C=C\CCCC(=O)NCCO.[H]O[H]>>[NH3+]CCO.CCCCC/C=C\C/C=C\C/C=C\C/C=C\CCCC(=O)[O-]
Status: approved, chemically balanced.
Gene Ontology function: GO:0017064 fatty acid amide hydrolase activity
Cross-references: Reactome R-HSA-5693742.3; Reactome R-HSA-5693751.3; MetaCyc RXN6666-2; KEGG R09536
Specific form of: an N-(long-chain fatty acyl)ethanolamine + H2O = a long-chain fatty acid + ethanolamine (RHEA:17505)

Enzymes curated in Swiss-Prot (10 proteins, 7 organisms):
- Arabidopsis thaliana (Mouse-ear cress): FAAH, Fatty acid amide hydrolase (Q7XJJ7; physiological direction left-to-right; experimental; PMID:12824167)
- Caenorhabditis elegans: faah-1, Fatty acid amide hydrolase 1 (Q17449; physiological direction left-to-right; experimental; PMID:21562563, PMID:30911178); faah-4, Monoglyceride lipase faah-4 (Q9U217; experimental; PMID:30911178)
- Homo sapiens (Human): FAAH, Fatty-acid amide hydrolase 1 (O00519; physiological direction left-to-right; experimental; PMID:17015445, PMID:19926788, PMID:9122178); FAAH2, Fatty-acid amide hydrolase 2 (Q6GMR7; physiological direction left-to-right; experimental; PMID:17015445, PMID:19926788)
- Mus musculus (Mouse): Faah, Fatty-acid amide hydrolase 1 (O08914; physiological direction left-to-right; experimental; PMID:15533037, PMID:32271712)
- Rattus norvegicus (Rat): Faah, Fatty-acid amide hydrolase 1 (P97612; physiological direction left-to-right; experimental; PMID:10526230, PMID:11128635, PMID:17649977, PMID:9122178, PMID:9299394)
- Sus scrofa (Pig): FAAH, Fatty-acid amide hydrolase 1 (Q9TUI8; physiological direction left-to-right; experimental; PMID:10526230, PMID:12664593)
- Danio rerio (Zebrafish) (Brachydanio rerio): faah2b, Fatty-acid amide hydrolase 2-B (Q05AM4); faah2a, Fatty-acid amide hydrolase 2-A (Q6DH69)

Literature: PMID:8900284, PMID:9122178, PMID:17015445, PMID:12459591, PMID:9299394, PMID:17649977, PMID:12734197
